# Cxcr3
Organism: Mus musculus
Protein name: C-X-C chemokine receptor type 3

Ligands in cell-cell communication lists:
Cxcl13 (C-X-C motif chemokine 13): listed by Baccin 2020, Cain 2020, CellChatDB v2, CellTalkDB, ConnectomeDB2025, Ding 2016, LIANA mouse consensus, NicheNet v1, OmniPath ligrecextra, Skelly 2018, Yuzwa 2016; CXCL signalling; secreted signaling; KEGG: mmu04060; inferred from the human pair; predicted; stimulation; Chemokine; secreted ligand; curators' verdict: not expressed; PMID 11554781, 22633458, 16189514
Cxcl10 (C-X-C motif chemokine 10): listed by Baccin 2020, Cain 2020, CellChatDB v2, CellTalkDB, ConnectomeDB2025, LIANA mouse consensus, NicheNet v1, OmniPath ligrecextra, Skelly 2018, Yuzwa 2016; CXCL signalling; secreted signaling; KEGG: mmu04060; stimulation; Chemokine; secreted ligand; curators' verdict: correct; PMID 28724396, 10699158, 24218476, 10233762, 10556837, 12571234, 15761110, 9064356, 9660793, 16189514, 12884299, 12750173, 9625760, 38012179, 12782716
Pf4 (Platelet factor 4): listed by Baccin 2020, Cain 2020, CellChatDB v2, CellTalkDB, Ding 2016, LIANA mouse consensus, NicheNet v1, OmniPath ligrecextra, Skelly 2018, Yuzwa 2016; CXCL signalling; secreted signaling; KEGG: mmu04060; predicted; stimulation; Chemokine; secreted ligand; curators' verdict: not expressed; PMID 19152649, 18248618, 27512119, 10699158, 24218476, 12782716, 21655676, 28859966, 22633458
Ccl11 (Eotaxin): listed by Baccin 2020, Cain 2020, CellTalkDB, ConnectomeDB2025, LIANA mouse consensus, NicheNet v1, OmniPath ligrecextra, Skelly 2018, Yuzwa 2016; inferred from the human pair; stimulation; Chemokine; secreted ligand; curators' verdict: irrelevant; PMID 12884299, 9660793, 22633458
Cxcl9 (C-X-C motif chemokine 9): listed by Baccin 2020, Cain 2020, CellChatDB v2, CellTalkDB, ConnectomeDB2025, NicheNet v1, OmniPath ligrecextra, Skelly 2018, Yuzwa 2016; CXCL signalling; secreted signaling; KEGG: mmu04060; stimulation; Chemokine; secreted ligand; curators' verdict: not expressed; PMID 9660793, 10699158, 24218476, 10556837, 12782716, 15761110, 11259614, 12884299, 12750173, 9625760
Ccl20 (C-C motif chemokine 20): listed by Baccin 2020, Cain 2020, CellTalkDB, ConnectomeDB2025, LIANA mouse consensus, NicheNet v1, OmniPath ligrecextra, Skelly 2018; inferred from the human pair; stimulation; Chemokine; secreted ligand; curators' verdict: not expressed; PMID 10556837, 9660793
Cxcl12 (Stromal cell-derived factor 1): listed by Baccin 2020, Cain 2020, ConnectomeDB2025, Ding 2016, LIANA mouse consensus, NicheNet v1, OmniPath ligrecextra, Skelly 2018; inferred from the human pair; stimulation; Chemokine; secreted ligand; curators' verdict: incorrect; PMID 9660793
Ccl7 (C-C motif chemokine 7): listed by Baccin 2020, Cain 2020, CellTalkDB, NicheNet v1, OmniPath ligrecextra, Skelly 2018, Yuzwa 2016; stimulation; Chemokine; secreted ligand; curators' verdict: irrelevant; PMID 12417585, 9660793, 22633458, 12884299
Ccl21a (C-C motif chemokine 21a): listed by Baccin 2020, Cain 2020, CellTalkDB, ConnectomeDB2025, NicheNet v1, OmniPath ligrecextra; stimulation; Chemokine; secreted ligand; curators' verdict: correct; PMID 10201891, 10556837, 11225989, 9653165, 26888559, 11907075
Ccl5 (C-C motif chemokine 5): listed by Baccin 2020, Cain 2020, LIANA mouse consensus, NicheNet v1, Skelly 2018, Yuzwa 2016; Chemokine; secreted ligand; curators' verdict: irrelevant; PMID 9660793
Cxcl11 (C-X-C motif chemokine 11): listed by Baccin 2020, CellChatDB v2, ConnectomeDB2025, NicheNet v1, Skelly 2018, Yuzwa 2016; CXCL signalling; secreted signaling; KEGG: mmu04060; other ligand; curators' verdict: not expressed; PMID 10556837, 12884299, 15761110, 15273303, 9625760
Ccl19 (C-C motif chemokine 19): listed by Baccin 2020, Cain 2020, CellTalkDB, NicheNet v1, OmniPath ligrecextra; stimulation; Chemokine; secreted ligand; curators' verdict: correct; PMID 21611855, 9660793
Ccl21b (C-C motif chemokine 21b): listed by CellTalkDB, ConnectomeDB2025, LIANA mouse consensus, OmniPath ligrecextra; stimulation; PMID 10201891, 10556837, 11225989, 11907075, 9653165, 26888559
Gnai2 (Guanine nucleotide-binding protein G(i) subunit alpha-2): listed by Cain 2020, LIANA mouse consensus, OmniPath ligrecextra, Skelly 2018; PMID 32196115
Ccl2 (C-C motif chemokine 2): listed by Baccin 2020, LIANA mouse consensus, NicheNet v1; Chemokine; secreted ligand; curators' verdict: irrelevant
Ccl21c (C-C motif chemokine 21c): listed by CellTalkDB, ConnectomeDB2025; PMID 9653165, 11225989, 10556837
Agt (Angiotensinogen): listed by NicheNet v1; predicted
Anxa1 (Annexin A1): listed by NicheNet v1; predicted
Apln (Apelin): listed by NicheNet v1; predicted
App (Amyloid-beta precursor protein): listed by NicheNet v1; predicted
C3 (Complement C3): listed by NicheNet v1; predicted
CCL13: listed by Yuzwa 2016
Ccl21d: listed by CellTalkDB; PMID 19401230
Ccl25 (C-C motif chemokine 25): listed by NicheNet v1; predicted
Ccl28 (C-C motif chemokine 28): listed by NicheNet v1; predicted
Cort (Cortistatin): listed by NicheNet v1; predicted
Cxcl1 (Growth-regulated alpha protein): listed by NicheNet v1; predicted
Cxcl16 (C-X-C motif chemokine 16): listed by NicheNet v1; predicted
Cxcl2 (C-X-C motif chemokine 2): listed by NicheNet v1; predicted
Cxcl3 (C-X-C motif chemokine 3): listed by CellTalkDB; PMID 8702798
Cxcl5 (C-X-C motif chemokine 5): listed by NicheNet v1; predicted
Gal (Galanin peptides): listed by NicheNet v1; predicted
Gm13306: listed by NicheNet v1; predicted
Gm2023: listed by LIANA mouse consensus
Hc: listed by NicheNet v1; predicted
Hebp1 (Heme-binding protein 1): listed by NicheNet v1; predicted
Insl5 (Insulin-like peptide INSL5): listed by NicheNet v1; predicted
Kng1 (Kininogen-1): listed by NicheNet v1; predicted
Nms (Neuromedin-S): listed by NicheNet v1; predicted
Nmu (Neuromedin-U): listed by NicheNet v1; predicted
Npb (Neuropeptide B): listed by NicheNet v1; predicted
Npw: listed by NicheNet v1; predicted
Npy (Pro-neuropeptide Y): listed by NicheNet v1; predicted
Pdyn (Proenkephalin-B): listed by NicheNet v1; predicted
Penk (Proenkephalin-A): listed by NicheNet v1; predicted
Pglyrp1 (Peptidoglycan recognition protein 1): listed by ConnectomeDB2025; inferred from the human pair; PMID 30713770
Pmch (Pro-MCH): listed by NicheNet v1; predicted
Pnoc (Prepronociceptin): listed by NicheNet v1; predicted
Pomc (Pro-opiomelanocortin): listed by NicheNet v1; predicted
Ppbp: listed by NicheNet v1; predicted
Ppy (Pancreatic polypeptide prohormone): listed by NicheNet v1; predicted
Pyy (Peptide YY): listed by NicheNet v1; predicted
Rln3 (Relaxin-3): listed by NicheNet v1; predicted
S100a4 (Protein S100-A4): listed by ConnectomeDB2025; inferred from the human pair; PMID 30713770
Saa1 (Serum amyloid A-1 protein): listed by NicheNet v1; predicted
Sst (Somatostatin): listed by NicheNet v1; predicted
Tac1 (Protachykinin-1): listed by OmniPath ligrecextra